YNCQ0003W (SGD:S000007337)
Organism: Saccharomyces cerevisiae S288C
Type: Gene Ontology causal activity model

Annotated activities:
- YNCQ0003W acts in mitochondrial translational elongation [curator inference: PMID 9023104]
- YNCQ0003W has triplet codon-amino acid adaptor activity [match to sequence model: PMID 9023104]
Other statements:
- YNCQ0003W (located in mitochondrion) [curator inference: PMID 9023104]